Regulon: LiuR regulon
Organism: Pseudomonas mendocina ymp
Source: RegPrecise 3
Regulator type: Transcription factor
Regulation mode: repressor
Size: 6 genes in 1 operons
Method: comparative genomics reconstruction; positions are relative to the first gene's start codon
Biological process: Branched-chain amino acid degradation
Regulator family: MerR
Regulator locus tag: Pmen_2034
Regulog: LiuR - Pseudomonadaceae

Regulated operons:
- liuR-liuA-liuB-liuC-liuD-liuE. Sites: GTTTACGTTAACGTAAAG at -29 (score 6.5); GTTAACGTAAAGGTAAAC at -23 (score 5.5). Genes: liuR (Pmen_2034): Predicted transcriptional regulator LiuR of leucine degradation pathway, MerR family; liuA (Pmen_2033): Isovaleryl-CoA dehydrogenase (EC 1.3.99.10); liuB (Pmen_2032): Methylcrotonyl-CoA carboxylase carboxyl transferase subunit (EC 6.4.1.4); liuC (Pmen_2031): Methylglutaconyl-CoA hydratase (EC 4.2.1.18); liuD (Pmen_2030): Methylcrotonyl-CoA carboxylase biotin-containing subunit (EC 6.4.1.4); liuE (Pmen_2029): Hydroxymethylglutaryl-CoA lyase (EC 4.1.3.4).
